Steroid biosynthesis
Rattus norvegicus pathway, WikiPathways WP66
Classified as: steroid hormone biosynthetic pathway

Pathway describing the synthesis of various steroid from cholesterol.

Steps of the pathway (the order is not curated; it follows the arrows of the diagram):
1. Cholesterol leads to Pregnenolone
2. Pregnenolone leads to Progesterone
3. Pregnenolone leads to 17-alpha-OH-Pregnenolone
4. Progesterone leads to To Mineralcorticoid Synthesis
5. Progesterone leads to 17-alpha-OH-Progesterone
6. 17-alpha-OH-Progesterone leads to To Glucocorticoid Synthesis
7. 17-alpha-OH-Progesterone leads to Androstenedione
8. Androstenedione leads to Estrone
9. Androstenedione leads to Testosterone
10. Estrone leads to Estradiol
11. Estradiol leads to Estrone
12. Testosterone leads to Androstenedione
13. Testosterone leads to Estradiol
14. Testosterone leads to Dihydrotestosterone
15. 17-alpha-OH-Pregnenolone leads to 17-alpha-OH-Progesterone
16. 17-alpha-OH-Pregnenolone leads to DHA
17. DHA leads to Androstenedione
18. DHA leads to Androstenediol
19. Androstenediol leads to Testosterone

Also drawn, without a connecting line: Hsd3b1; Hsd3b5; Hsd3b (Hsd3b5); Hsd3b6 (Hsd3b2); Cyp17a1; Hydroxyprogesterone aldolase; Steroid-19-Hydroxylase; Hsd17b1; Hsd17b2; Hsd17b3; Hsd17b4; Hsd17b7; F13b; * 3-beta-OH-delta-steroid DH & Steroid isomerase =; ** Estradiol-17-beta DH = DHB

Gene products (10): Hsd3b5, Hsd17b3, Hsd3b1, Hsd3b2, Hsd17b2, F13b, Hsd17b1, Cyp17a1, Hsd17b4, Hsd17b7

Small molecules: 17-alpha-OH-Pregnenolone (HMDB0000363), Estrone (CAS 53-16-7), ** Estradiol-17-beta DH = DHB, * 3-beta-OH-delta-steroid DH & Steroid isomerase =, Estradiol (CAS 57-91-0), Dihydrotestosterone (HMDB0002961), Testosterone (CAS 58-22-0), 17-alpha-OH-Progesterone (HMDB0000374), Androstenedione (CAS 63-05-8), DHA (CAS 53-43-0), Cholesterol (CAS 57-88-5), Pregnenolone (CAS 145-13-1), Androstenediol (HMDB0005849), Progesterone (CAS 57-83-0)

Notes on components:
- Hsd3b5: Homologous to SwissProt ID: 3BH5 MOUSE
- Hsd3b6 (Hsd3b2): Homologous to SwissProt ID: 3BH6 MOUSE
- Steroid-19-Hydroxylase: Homologous to GenBank ID: AA000004